Regulon: Cg3261 regulon
Species: Corynebacterium diphtheriae NCTC 13129
Database: RegPrecise 3
Biological process: Multidrug resistance; Multidrug efflux
Regulator family: GntR/Others
Regulator locus tag: DIP2280
Regulog: Cg3261 - Corynebacteriaceae
Regulator type: Transcription factor
Size: 3 genes in 1 operons
Method: comparative genomics reconstruction; positions are relative to the first gene's start codon

Regulated operons:
- lp_2742-lp_2743-lp_2744. Site: TATGGTTAGTTACATGAGTAACCAACCAAC at -33 (score 7). Genes: lp_2742 (DIP2280): Transcriptional regulator, GntR family; lp_2743 (DIP2279): ABC-type multidrug transport system, ATPase component; lp_2744 (DIP2278): ABC-type multidrug transport system, permease component.
